teriflunomide
Rattus norvegicus, Comparative Toxicogenomics Database, MeSH C527525

Teriflunomide results in decreased activity of protein:
- Dhodh (PMID 9776318)

Interactions in context:
- teriflunomide inhibits the reaction [DHODH protein results in increased metabolism of 2,3-dimethoxy-5-methyl-6-decyl-1,4-benzoquinone] (PMID 9802339)
- teriflunomide inhibits the reaction [DHODH protein results in increased metabolism of 4,5-dihydroorotic acid] (PMID 9802339)
- teriflunomide inhibits the reaction [DHODH protein results in increased metabolism of Ubiquinone] (PMID 9802339)
- teriflunomide inhibits the reaction [DHODH protein results in increased oxidation of 4,5-dihydroorotic acid] (PMID 9776318)
- teriflunomide inhibits the reaction [Ubiquinone affects the reaction [DHODH protein results in increased oxidation of 4,5-dihydroorotic acid]] (PMID 11248707)
- teriflunomide inhibits the reaction [Carbon Tetrachloride results in increased secretion of TGFB1 protein] (PMID 15586409)
- teriflunomide inhibits the reaction [Carbon Tetrachloride results in increased secretion of TNF protein] (PMID 15586409)

Effects on cell and tissue processes:
- teriflunomide results in increased apoptotic process, in Thymocytes, Cells, Cultured (PMID 11377554)
